Organism: Coxiella burnetii (strain Dugway 5J108-111)

Member: 3-demethoxyubiquinol 3-hydroxylase, gene coq7 (CBUD_0102), UniProt A9KB88, EC 1.14.99.60
  a 5-methoxy-2-methyl-3-(all-trans-polyprenyl)benzene-1,4-diol + AH2 + O2 = a 3-demethylubiquinol + A + H2O [RHEA:50908]
  Cofactors: Fe cation
  Location: Cell membrane; Peripheral membrane protein
  Function: Catalyzes the hydroxylation of 2-nonaprenyl-3-methyl-6-methoxy-1,4-benzoquinol during ubiquinone biosynthesis.
  Evidence for the pathway: by sequence model
Member: 4-hydroxybenzoate octaprenyltransferase, gene ubiA (CBUD_2048), UniProt A9KGW7, EC 2.5.1.39
  all-trans-octaprenyl diphosphate + 4-hydroxybenzoate = 4-hydroxy-3-(all-trans-octaprenyl)benzoate + diphosphate [RHEA:27782]
  Cofactors: Mg(2+)
  Location: Cell inner membrane; Multi-pass membrane protein
  Function: Catalyzes the prenylation of para-hydroxybenzoate (PHB) with an all-trans polyprenyl group. Mediates the second step in the final reaction sequence of ubiquinone-8 (UQ-8) biosynthesis, which is the condensation of the polyisoprenoid side chain with PHB, generating the first membrane-bound Q intermediate 3-octaprenyl-4-hydroxybenzoate.
  Evidence for the pathway: by sequence model
Member: Ubiquinone/menaquinone biosynthesis C-methyltransferase UbiE, gene ubiE (CBUD_2118), UniProt A9KD75, EC 2.1.1.163, 2.1.1.201
  a 2-demethylmenaquinol + S-adenosyl-L-methionine = a menaquinol + S-adenosyl-L-homocysteine + H(+) [RHEA:42640]
  a 2-methoxy-6-(all-trans-polyprenyl)benzene-1,4-diol + S-adenosyl-L-methionine = a 5-methoxy-2-methyl-3-(all-trans-polyprenyl)benzene-1,4-diol + S-adenosyl-L-homocysteine + H(+) [RHEA:28286]
  Function: Methyltransferase required for the conversion of demethylmenaquinol (DMKH2) to menaquinol (MKH2) and the conversion of 2-polyprenyl-6-methoxy-1,4-benzoquinol (DDMQH2) to 2-polyprenyl-3-methyl-6-methoxy-1,4-benzoquinol (DMQH2).
  Evidence for the pathway: by sequence model
Member: Ubiquinone biosynthesis O-methyltransferase, gene ubiG (CBUD_1729), UniProt A9KGL7, EC 2.1.1.222, 2.1.1.64
  a 3-demethylubiquinol + S-adenosyl-L-methionine = a ubiquinol + S-adenosyl-L-homocysteine + H(+) [RHEA:44380]
  a 3-(all-trans-polyprenyl)benzene-1,2-diol + S-adenosyl-L-methionine = a 2-methoxy-6-(all-trans-polyprenyl)phenol + S-adenosyl-L-homocysteine + H(+) [RHEA:31411]
  Evidence for the pathway: by sequence model

Pathway: ubiquinone biosynthesis (cofactor biosynthesis) in Coxiella burnetii (strain Dugway 5J108-111).
